Pathway figure: Transcriptomic Changes and the Roles of Cannabinoid Receptors and PPARG in Developmental Toxicities Following Exposure to Δ9-Tetrahydrocannabinol and Cannabidiol
Paper: Transcriptomic Changes and the Roles of Cannabinoid Receptors and PPARγ in Developmental Toxicities Following Exposure to Δ9-Tetrahydrocannabinol and Cannabidiol. Zacharias Pandelides, et al. Toxicol Sci. 2021 Jul;182(1):44-59. PMC8285010, F2
Possible Homo sapiens genes, matched automatically to the figure's text: LRAT, RPE, RETSAT, DHRS4, CYP1A1, CYP4A11

Caption: Δ9-Tetrahydrocannabinol (THC) and cannabidiol (CBD) altered retinol metabolism pathway. The retinol pathway plays an important role in important physiological functions including photoreceptor development, metabolism, etc. The KEGG retinol signaling pathway with genes significantly upregulated (FDR ≤ 0.05) in our data set are highlighted in gradients of blue (THC), green (CBD), or both blue and green (both THC and CBD). No genes were significantly downregulated in this pathway.
